IL17A: pathway-derived functional interactions
Reactome functional interaction network. Organism: Homo sapiens.

- IL17A is acted on by [activation, same complex, shared input] IL17RA.
- IL17A is functionally linked, without direction, to [same complex, shared input] IL17RC.
- IL17A is functionally linked, without direction, to [same complex] IL17F.